Pentose phosphate pathway in Buchnera aphidicola subsp. Schizaphis graminum (strain Sg)

Class: Carbohydrate degradation

Member: Transketolase, gene tkt (BUsg_086), UniProt Q8KA26, EC 2.2.1.1
  D-sedoheptulose 7-phosphate + D-glyceraldehyde 3-phosphate = aldehydo-D-ribose 5-phosphate + D-xylulose 5-phosphate [RHEA:10508]
  Cofactors: Mg(2+), Ca(2+), Mn(2+), Co(2+), thiamine diphosphate
  Function: Catalyzes the transfer of a two-carbon ketol group from a ketose donor to an aldose acceptor, via a covalent intermediate with the cofactor thiamine pyrophosphate (By similarity). Thus, catalyzes the reversible transfer of a two-carbon ketol group from sedoheptulose-7-phosphate to glyceraldehyde-3-phosphate, producing xylulose-5-phosphate and ribose-5-phosphate (By similarity).
  Evidence for the pathway: curator inference

Sub-pathway: D-ribose 5-phosphate from D-ribulose 5-phosphate (non-oxidative stage)
Step 1 of 1: Ribose-5-phosphate isomerase A, gene rpiA (BUsg_397), UniProt Q8K9E2, EC 5.3.1.6
  aldehydo-D-ribose 5-phosphate = D-ribulose 5-phosphate [RHEA:14657]
  Function: Catalyzes the reversible conversion of ribose-5-phosphate to ribulose 5-phosphate.
  Evidence for the pathway: by sequence model

Sub-pathway: D-glyceraldehyde 3-phosphate and beta-D-fructose 6-phosphate from D-ribose 5-phosphate and D-xylulose 5-phosphate (non-oxidative stage)
Step 2 of 3: Transaldolase, gene tal (BUsg_085), UniProt Q8KA27, EC 2.2.1.2
  D-sedoheptulose 7-phosphate + D-glyceraldehyde 3-phosphate = D-erythrose 4-phosphate + beta-D-fructose 6-phosphate [RHEA:17053]
  Location: Cytoplasm
  Evidence for the pathway: by sequence model

Sub-pathway: D-ribulose 5-phosphate from D-glucose 6-phosphate (oxidative stage)
Step 1 of 3: Glucose-6-phosphate 1-dehydrogenase, gene zwf (BUsg_312), UniProt Q8K9M2, EC 1.1.1.49
  D-glucose 6-phosphate + NADP(+) = 6-phospho-D-glucono-1,5-lactone + NADPH + H(+) [RHEA:15841]
  Evidence for the pathway: by sequence model
Step 2 of 3: 6-phosphogluconolactonase, gene pgl (BUsg_282), UniProt Q8K9N9, EC 3.1.1.31
  6-phospho-D-glucono-1,5-lactone + H2O = 6-phospho-D-gluconate + H(+) [RHEA:12556]
  Evidence for the pathway: by sequence model
Step 3 of 3: 6-phosphogluconate dehydrogenase, decarboxylating, gene gnd (BUsg_100), UniProt Q9ZHD9, EC 1.1.1.44
  6-phospho-D-gluconate + NADP(+) = D-ribulose 5-phosphate + CO2 + NADPH [RHEA:10116]
  Evidence for the pathway: by similarity
